Gigyf1: innate immunity interactions
Curated in InnateDB. Organism: Mus musculus.

Gigyf1 physically interacts with Stat3 (physical interaction; Gigyf1 dna). chromatin immunoprecipitation assays, fibroblast, embryonic fibroblast cell line, PMID 18065416